PRKCD (Homo sapiens): relations recorded in Comparative Toxicogenomics Database
Pathway Commons computed the links between genes from records about chemicals. Many just mean that two genes share a chemical or a treatment in the cited papers.

PRKCD catalyses a step that precedes the step catalysed by GPX1 [PMID 8428933, 15184668, 25523949]; GPX2 [PMID 8428933, 25523949]; GSTP1 [PMID 15231573, 25523949]; GSTZ1 [PMID 1846734, 25523949]; MPO [PMID 25523949, 34085520]; SOD1 [PMID 19243126, 25523949]; SOD2 [PMID 22429591, 25523949].
PRKCD changes the state of AKT1 [PMID 13678960, 15996891, 16303314, 25523949, 30296409]; ALB [PMID 23246481, 25523949]; AMY1A [PMID 25523949, 32714076]; APP [PMID 22906069, 25211009, 25523949]; AS3MT [PMID 25523949, 27721063]; ATM [PMID 25523949, 30296409]; ATP7A [PMID 21242307, 25523949]; ATP7B [PMID 21242307, 25523949]; BECN1 [PMID 20525898, 25523949]; BID [PMID 15799720, 16157298, 16647178, 21431366, 25523949]; BRD4 [PMID 24759736, 25523949]; CASP3 [PMID 9765224, 9989825, 10936186, 12672908, 14505808, 14673001 and 40 more]; CASP7 [PMID 25523949, 34077701]; CASP9 [PMID 12626342, 15876423, 20878536, 25005833, 25108166, 25523949 and 3 more]; CAV1 [PMID 21705337, 25512378, 25523949]; CAVIN1 [PMID 21705337, 25523949]; CCL2 [PMID 18303122, 25523949, 26766292, 33491125]; CCL21 [PMID 25523949, 33491125]; CCL25 [PMID 25523949, 33491125]; CCL26 [PMID 25523949, 33491125]; CCL5 [PMID 21963154, 25523949]; CD59 [PMID 12361925, 17045307, 25523949]; CDH1 [PMID 18791180, 25523949, 27203386]; CDH5 [PMID 24211779, 25523949]; CDKN1A [PMID 25523949, 29486183].
PRKCD changes the state of CEBPB [PMID 9378980, 25523949]; CLU [PMID 21242307, 25523949]; CTNNB1 [PMID 24211779, 25523949, 25639486]; CXCL1 [PMID 25523949, 33491125]; CXCL5 [PMID 25523949, 33491125]; CXCL6 [PMID 25523949, 33491125]; CXCL8 [PMID 8969274, 15337792, 19706323, 20302854, 20457211, 24759736 and 3 more]; CYCS [PMID 20525898, 25523949]; DKK4 [PMID 25523949, 33491125]; EDN1 [PMID 14623829, 20021702, 25523949]; EIF4E [PMID 9545260, 25523949]; EIF4EBP1 [PMID 9545260, 25523949]; FGF2 [PMID 8849686, 25523949]; FGFR1 [PMID 8849686, 25523949]; FN1 [PMID 15086456, 25523949]; HMGB1 [PMID 17513788, 25523949]; HMOX1 [PMID 21552291, 25523949]; HNRNPK [PMID 10329716, 19747914, 25104022]; HPRT1 [PMID 7508562, 22539617, 25523949]; HSPA1A [PMID 17513788, 25523949]; ICAM1 [PMID 25523949, 28214884]; IKBKG [PMID 25523949, 30296409]; IL18 [PMID 18951874, 25523949]; IL1B [PMID 25523949, 29274434]; IL1R1 [PMID 16354686, 25523949].
PRKCD changes the state of IL22 [PMID 25523949, 33491125]; IL6 [PMID 9378980, 10022265, 19457452, 19706323, 24759736, 25523949 and 4 more]; IL6ST [PMID 12361954, 25523949, 33491125]; KEAP1 [PMID 25523949, 25742418]; LHB [PMID 25523949, 33491125]; MAP2K7 [PMID 25523949, 28939911]; MAP3K5 [PMID 25523949, 28939911]; MDM2 [PMID 21552291, 25523949]; MIF [PMID 25523949, 33491125]; MMP2 [PMID 15531749, 25523949]; MMP9 [PMID 15531749, 25523949]; MTOR [PMID 25523949, 30296409]; MYD88 [PMID 16354686, 25523949]; NFE2L2 [PMID 12198130, 12700136, 22302998, 22558124, 23645672, 24866057 and 16 more]; NFKB1 [PMID 9378980, 9973483, 10022265, 11961005, 15280372, 25523949]; NFKBIA [PMID 15280372, 21347231, 25523949]; NOS3 [PMID 17210830, 19105596, 25523949]; NOTCH1 [PMID 25108166, 25523949]; PARP1 [PMID 14505808, 15228596, 15876423, 18977016, 19557877, 19815691 and 12 more]; PIK3C3 [PMID 20525898, 25523949]; PTK2 [PMID 11181820, 11329530, 12177198, 12472888, 12642403, 14505808 and 49 more]; RELA [PMID 9378980, 9973483, 10022265, 11961005, 15280372, 24759736 and 1 more]; SELE [PMID 25523949, 28214884]; SIRT1 [PMID 25512378, 25523949]; SOD1 [PMID 15096637, 15620721, 25523949, 31162603].
PRKCD changes the state of SP1 [PMID 19105596, 25523949]; SPP1 [PMID 25523949, 33491125]; SREBF2 [PMID 18032389, 25523949]; TNF [PMID 7539275, 11726202, 19926933, 23691207, 25523949, 26766292 and 1 more]; TNFRSF1A [PMID 15550384, 25523949, 33491125]; TNFSF13B [PMID 25523949, 33491125]; TP53 [PMID 10581258, 11030628, 11101524, 11300786, 11495913, 11740489 and 115 more]; TRAF6 [PMID 16354686, 25523949]; VCAM1 [PMID 25523949, 28214884]; VDAC1 [PMID 20937774, 25523949, 28343033]; VDAC2 [PMID 25523949, 29229420]; VEGFA [PMID 19910455, 25523949]; XBP1 [PMID 23885834, 25523949].
PRKCD controls consumption of diaziquone [PMID 25523949]; diquat [PMID 25523949]; paraquat [PMID 25523949].
PRKCD controls expression of CD38 [PMID 21393419]; COL1A1 [PMID 17030193]; DDIT3 [PMID 17171638]; DUSP1 [PMID 22171160]; HIF1A [PMID 11424089]; HMOX1 [PMID 18357586, 21238556]; HNRNPK [PMID 19747914]; HSF1 [PMID 11424089]; ICAM1 [PMID 8894620, 25523949]; IL12B [PMID 28673093]; IVL; TFF1; TH [PMID 25523949].
PRKCD controls production of hydrogen peroxide [PMID 25523949]; inositol phosphate [PMID 18313772].
PRKCD has its expression controlled by CNTF [PMID 17017122]; MIR26A1 [PMID 30402207]; NFKB1 [PMID 22171160]; PDE4A [PMID 26025416]; PPARG [PMID 16197558]; TGFB1 [PMID 30165855].
PRKCD has its state changed by ABCB1 [PMID 9815696, 10617675, 11082532, 12526924, 15861398, 15917298 and 5 more]; ABCC1 [PMID 11082532, 12018890, 12088114, 15041471, 15498506, 17495969 and 3 more]; ABCG2 [PMID 11082532, 15917298, 19232821, 19662097, 35972551]; AKR1B1 [PMID 15917298, 19662097, 37257577]; AQP9 [PMID 15336539, 16968895, 17495969, 19100828, 19662097, 23563754 and 1 more]; CASP2; CASP3 [PMID 8976194]; CAV1; CSF3 [PMID 17495969, 19662097, 22940758]; F2 [PMID 2125206]; IFNA2; IL6 [PMID 24576911]; LEP [PMID 10965932]; MIF; NPC1 [PMID 11082532, 16174794]; PLD1 [PMID 14640974]; SLC11A2 [PMID 23764342]; SLC22A4 [PMID 15917298, 19662097, 37453608]; SLC22A5 [PMID 15917298, 19662097, 37453608]; SLC29A4 [PMID 15917298, 19662097, 37453608]; SLC2A1 [PMID 17064664, 17495969, 19662097]; SLC30A10 [PMID 22926781, 24576911, 26628504, 28860195]; SLC39A14 [PMID 24576911, 28860195]; SLC40A1 [PMID 22178646]; SLC9A1 [PMID 15917298, 19662097].
PRKCD has its state changed by SNCA [PMID 25416158]; TF [PMID 8782865]; TRPV6 [PMID 1309948, 1883394, 2457808, 2844759, 5961668, 6218823 and 69 more].
PRKCD is affected by (-)-epigallocatechin 3-gallate [PMID 23333628]; 17beta-estradiol [PMID 15757668, 30165855, 32387340]; 2,3,7,8-tetrachlorodibenzodioxine [PMID 15251184, 20959002, 21215274, 23152189, 33956508, 34747641]; 3,3',4,4',5-pentachlorobiphenyl [PMID 24709675]; 4,4'-sulfonyldiphenol [PMID 34186270]; 5-aza-2'-deoxycytidine [PMID 23300844]; 6-formylpterin [PMID 16019850]; Arsenic Trioxide [PMID 17495969, 19662097]; Bisphenol B [PMID 32387340, 34186270]; Calcimycin [PMID 23941771]; Citalopram [PMID 30592962]; Citalopram analog [PMID 30592962]; D-mannitol [PMID 16285992]; Delta(9)-tetrahydrocannabinol [PMID 29691375]; FR900359 [PMID 37730182]; Glucose [PMID 12821678, 16285992]; LY294002 [PMID 11424089, 17171638, 20082316]; Manganese; N-acetyl-L-cysteine [PMID 17171638, 21362627]; N-benzyloxycarbonyl-L-leucyl-L-leucyl-L-leucinal [PMID 15707588, 19662097, 19747914]; N-methyl-4-phenylpyridinium [PMID 22776087, 24810058, 25234470]; PP2 [PMID 16872482]; Resveratrol [PMID 23557933]; S-butyl-DL-homocysteine (S,R)-sulfoximine [PMID 17171638]; U-73122 [PMID 29669290].
PRKCD is affected by U50488 [PMID 29669290]; Vanadium [PMID 19000753]; Vincristine [PMID 9852137]; Yessotoxin [PMID 26025416]; acetaldehyde [PMID 17030193]; acetylsalicylic acid [PMID 11228543]; actinomycin D; aflatoxin B1 [PMID 22100608, 26026912]; all-trans-retinoic acid [PMID 15498508, 16322068, 17017122, 21393419, 23724009, 33167477]; alpha-Zearalanol [PMID 23538034]; anthra[1,9-cd]pyrazol-6(2H)-one [PMID 16872482]; aripiprazole [PMID 31476115]; benzo[a]pyrene [PMID 27901495]; bisphenol A [PMID 30816183, 32365465, 32387340]; bortezomib [PMID 17495969, 19662097]; butorphanol [PMID 29669290]; butylated hydroxyanisole [PMID 21362627]; caffeine [PMID 35688186]; capsaicin [PMID 22171160]; ciglitazone [PMID 16197558]; cisplatin [PMID 23300844, 27392435]; copper(II) sulfate [PMID 19549813]; coumarin [PMID 35688186]; curcumin [PMID 17148446, 17171638]; daidzein [PMID 15757668].
PRKCD is affected by daunorubicin [PMID 11082532]; desferrioxamine B [PMID 17097691]; dibenziodolium [PMID 21362627, 21420390]; dieldrin; dioxygen [PMID 11424089]; docosahexaenoic acid [PMID 23288142]; doxorubicin [PMID 15917298, 19662097]; emodin [PMID 16045814]; entinostat [PMID 27188386]; ethanol [PMID 18182400]; etoposide [PMID 19662097]; genistein [PMID 15757668]; ginsenoside Re [PMID 24430743, 25523949]; glutathione [PMID 15707588, 17171638]; hexadecanoic acid [PMID 28073184]; histamine [PMID 23333628]; imatinib methanesulfonate [PMID 17030193]; irinotecan [PMID 15723263]; isorhamnetin [PMID 24211276]; ivermectin [PMID 32959892]; manganese(II) chloride; methamphetamine [PMID 24430743, 25523949]; mitomycin C [PMID 10960761]; motexafin gadolinium [PMID 16357179]; myo-inositol hexakisphosphate [PMID 15868430].
PRKCD is affected by niclosamide [PMID 36318118]; ozone [PMID 31476115]; paclitaxel [PMID 9852137]; phorbol 13-acetate 12-myristate [PMID 9852137, 10567579, 11424089, 12755590, 14678745, 15089098 and 16 more]; quercetin [PMID 11424089, 18628248, 19297429, 23333628]; reactive oxygen species [PMID 21420390]; rottlerin [PMID 11880503, 12720544, 12831855, 14527959, 15681813, 15767261 and 13 more]; silicon dioxide [PMID 25895662]; sirolimus [PMID 20082316]; sodium arsenite [PMID 12016162, 12377979, 18182400, 20082316]; staurosporine [PMID 17171638]; tamibarotene [PMID 15498508]; testosterone [PMID 33359661]; thalidomide [PMID 32756504]; thiram [PMID 15998240]; tyrphostin AG 1478 [PMID 20082316]; urethane [PMID 28818685]; ursodeoxycholic acid [PMID 21362627]; valproic acid [PMID 17292431, 25979313]; vincaleukoblastine [PMID 9852137]; wortmannin [PMID 11424089, 17171638]; zinc acetate [PMID 16357179].